BioModels BIOMD0000000831: Smith1980 - Hypothalamic Regulation

Organism: Bos taurus
Publication: PMID 6986927
Annotated as: GO:0032274, GO:0032275

This a model from the article:
Hypothalamic regulation of pituitary secretion of luteinizing hormone.II. Feedback control of gonadotropin secretion.
Smith WR Bull Math Biol. (1980) 42(1): 57-78 6986927 ,
Abstract:
No Abstract Available
This model was taken from the CellML repository and automatically converted to SBML.
The original model was: smith,1980,version02
The original CellML model was created by:
Lloyd, Catherine, May
The University of Auckland
Auckland Bioengineering Institute

Compartments: Com (size 1)

Species
- R: initial 0.5; UniProt B0FMT3
- L: initial 22; UniProt Q9I999
- T: initial 15; UniProt Q5I3B1 DIO3

Reactions
1. LH formation: (nothing) => L
   modifier: R (raises the rate)
   rate = Compartment * Function_fror_LH_formation(g1, R)
   NCIT:C25513
2. T formation: (nothing) => T
   modifier: L (raises the rate)
   rate = Compartment * Function_for_T_formation(g2, L)
   NCIT:C25513
3. R degradation: R => (nothing)
   rate = Compartment * Function_for_R_degradation(b1, R)
4. LH degradation: L => (nothing)
   rate = Compartment * Function_for_LH_degradation(b2, L)
5. T degradation: T => (nothing)
   rate = Compartment * Function_for_T_degradation(b3, T)
6. R formation: (nothing) => R
   modifier: T
   rate = Compartment * Function_for_R_formation(c, h, T, H)
   NCIT:C25513

Rules and equations
- x = T - c / h
- H = {1 if x > 0; otherwise 0}

Functions
- Function_for_R_formation(c, h, T, H) = (c - h * T) * (1 - H)
- Function_for_R_degradation(b1, R) = b1 * R
- Function_fror_LH_formation(g1, R) = g1 * R
- Function_for_LH_degradation(b2, L) = b2 * L
- Function_for_T_formation(g2, L) = g2 * L
- Function_for_T_degradation(b3, T) = b3 * T

Parameters
h = 12 1/h; c = 100 ng/(l*h); b1 = 1.29 1/h; g1 = 10 1/h; b2 = 0.97 1/h; g2 = 0.7 1/h; b3 = 1.39 1/h